EC 6.1.1.4: leucine-tRNA ligase (BRENDA) (part 6 of 14)
Reaction: ATP + L-leucine + tRNALeu = AMP + diphosphate + L-leucyl-tRNALeu

KM (continued):
- 0.00927 mM for L-leucine (pH 7.5, 65°C, mutant R97A); Pyrococcus horikoshii [Zhou 2010a]
- 0.0093 mM for tRNALeu (pH 8.2, 45°C, recombinant mutant DELTAESI/DELTAHsESI); Giardia intestinalis [Zhou 2010b]
- 0.0095 mM for tRNALeu (37°C, pH 7.8, mutant enzyme Q269stop); Aquifex aeolicus [Zheng 2004]
- 0.00984 mM for L-leucine (pH 7.5, 65°C, mutant T101A); Pyrococcus horikoshii [Zhou 2010a]
- 0.01 mM for L-leucine (recombinant mitochondrial isozyme mutant, 37°C); Homo sapiens [Yao 2003]
- 0.01 mM for Leu; Saccharomyces cerevisiae [Lin 1975]
- 0.01 mM for Leu (ATP); Euglena gracilis [Sarantoglou 1981]
- 0.0101 mM for tRNALeu (mutant lacking residues Q281 to D294, 45°C); Giardia intestinalis [Zhou 2009b]
- 0.011 mM for tRNALeuA73G (37°C, pH 7.8); Aquifex aeolicus [Xu 2004b]
- 0.01101 mM for Natrialba magadii tRNALeu(CAA) (isoform LeuRS1, in 20 mM Tris-HCl, pH 9.0, 3.5 M KCl, 30 mM MgCl2, 1 mM dithiohtreitol, at 40°C); Natrialba magadii [Fang 2014]
- 0.0114 mM for tRNALeu (pH 8.2, 45°C, mutant K139A); Giardia intestinalis [Zhou 2010a]
- 0.0118 mM for L-leucine (pH 7.5, 65°C, mutant F119A); Pyrococcus horikoshii [Zhou 2010a]
- 0.0119 mM for L-leucine (pH 8.2, 45°C, mutant W155A); Giardia intestinalis [Zhou 2010a]
- 0.012 mM for L-leucine (mutant E292K, pH 7.8, 37°C); Escherichia coli [Du 2003]
- 0.0122 mM for L-isoleucyl-tRNALeu (mutant Y515A, pH 7.5, 37°C); Giardia intestinalis [Zhou 2009a]
- 0.0124 mM for L-leucine (pH 8.2, 45°C, mutant K148A); Giardia intestinalis [Zhou 2010a]
- 0.01251 mM for L-leucyl-Pyrococcus horikoshii tRNALeu(GAG) (isoform LeuRS1, in 20 mM Tris-HCl, pH 9.0, 3.5 M KCl, 30 mM MgCl2, 1 mM dithiohtreitol, at 40°C); Natrialba magadii [Fang 2014]
- 0.013 mM for L-leucine (mutant E292S, pH 7.8, 37°C); Escherichia coli [Du 2003]
- 0.01313 mM for Natrialba magadii tRNALeu(CAA) (isoform LeuRS2, in 20 mM Tris-HCl, pH 9.0, 3.5 M KCl, 30 mM MgCl2, 1 mM dithiohtreitol, at 40°C); Natrialba magadii [Fang 2014]
- 0.0132 mM for L-leucine (pH 8.2, 45°C, mutant K141A); Giardia intestinalis [Zhou 2010a]
- 0.014 mM for L-Leu; Phaseolus vulgaris [Souciet 1982]
- 0.014 mM for L-leucine (mutant E292D, E292A, and E292F pH 7.8, 37°C); Escherichia coli [Du 2003]
- 0.014 mM for tRNALeu (recombinant mitochondrial isozyme, pH 7.6, 37°C); Homo sapiens [Bullard 2000]
- 0.0141 mM for L-leucine (pH 8.2, 45°C, mutant K170A); Giardia intestinalis [Zhou 2010a]
- 0.0145 mM for L-leucine (pH 8.2, 45°C, mutant K142A); Giardia intestinalis [Zhou 2010a]
- 0.0147 mM for L-isoleucyl-tRNALeu (mutant Y520H, pH 7.5, 37°C); Giardia intestinalis [Zhou 2009a]
- 0.0147 mM for L-leucine (pH 8.2, 45°C, mutant K166A); Giardia intestinalis [Zhou 2010a]
- 0.015 mM for L-leucine (aminoacylation reaction, wild-type and mutant enzyme, pH 7.8, 37°C); Escherichia coli [Chen 2000]
- 0.015 mM for L-leucine (pH 7.5, 37°C); Escherichia coli [Lue 2005]
- 0.015 mM for L-leucine (recombinant and native enzyme); Escherichia coli [Chen 1999]
- 0.015 mM for L-leucine (wild-type enzyme and mutant E292Q, pH 7.8, 37°C); Escherichia coli [Du 2003]
- 0.0151 mM for L-leucine (pH 8.2, 45°C, mutant K139A); Giardia intestinalis [Zhou 2010a]
- 0.0153 mM for L-leucine (pH 8.2, 45°C, mutant K144A); Giardia intestinalis [Zhou 2010a]
- 0.0157 mM for L-leucine (pH 8.2, 45°C, mutant E165A); Giardia intestinalis [Zhou 2010a]
- 0.0159 mM for L-leucine (pH 8.2, 45°C, mutant S153A); Giardia intestinalis [Zhou 2010a]
- 0.0162 mM for L-leucine (pH 8.2, 45°C, mutant E167A); Giardia intestinalis [Zhou 2010a]
- 0.01643 mM for L-leucyl-Pyrococcus horikoshii tRNALeu(GAG) (isoform LeuRS2, in 20 mM Tris-HCl, pH 9.0, 3.5 M KCl, 30 mM MgCl2, 1 mM dithiohtreitol, at 40°C); Natrialba magadii [Fang 2014]
- 0.0165 mM for L-leucine (pH 8.2, 45°C, mutant D173A); Giardia intestinalis [Zhou 2010a]
- 0.0173 mM for L-isoleucyl-tRNALeu (mutant Y520A, pH 7.5, 37°C); Giardia intestinalis [Zhou 2009a]
- 0.0174 mM for tRNALeu (mutant enzyme L964K, at pH 8.2 and 30°C); Mycobacterium tuberculosis [Hu 2013]
- 0.0179 mM for tRNALeu(UUR); Homo sapiens [Sohm 2004]
- 0.018 mM for L-leucine (mutant T252Y); Escherichia coli [Tang 2009]
- 0.019 mM for L-leucine (37°C, pH 7.8, mutant enzyme T252E); Escherichia coli [Xu 2004a]
- 0.019 mM for L-leucine (37°C, pH 7.8, mutant enzyme T25D); Escherichia coli [Xu 2004a]
- 0.02 mM for L-Leu; Saccharomyces cerevisiae, Euglena gracilis [Chirikjian 1973, Sarantoglou 1981]
- 0.02 mM for L-leucine (37°C, pH 7.8, native enzyme); Escherichia coli [Xu 2004a]
- 0.021 mM for L-leucine (recombinant mitochondrial isozyme mutant, 37°C); Homo sapiens [Yao 2003]
- 0.024 mM for L-leucine (wild-type, pH 7.6, 30°C); Homo sapiens [Pang 2009]
- 0.025 mM for tRNALeuCUN (Escherichia coli derived substrate, pH 7.0, 37°C, recombinant mutant L570K); Escherichia coli [Lue 2007]
- 0.0273 mM for tRNALeu (mutant enzyme L949K, at pH 8.2 and 30°C); Mycobacterium tuberculosis [Hu 2013]
- 0.039 mM for L-leucine (wild type enzyme, in 100 mM HEPES (pH 7.8), 10 mM MgCl2, at 37°C); Escherichia coli [Tan 2013]
- 0.045 mM for 3'-dATP; Escherichia coli [Marutzky 1976]
- 0.045 mM for L-leucine (recombinant mitochondrial isozyme, pH 7.6, 37°C); Homo sapiens [Bullard 2000]
- 0.0456 mM for L-leucine (pH 7.6, 37°C, wild-type enzyme); Homo sapiens [Chen 2011]
- 0.05 mM for L-Leu; Escherichia coli [Bergmann 1961]
- 0.05 mM for L-Leu (adenylyl (beta,gamma-imido)diphosphonate); Escherichia coli [Marutzky 1976]
- 0.05 mM for L-leucine (pH 7.6, 37°C, mutant D399A); Homo sapiens [Chen 2011]
- 0.052 mM for L-leucine (ATP-diphosphate exchange reaction, wild-type enzyme, pH 7.8, 37°C); Escherichia coli [Chen 2000]
- 0.055 mM for adenosine 5'-O-(3-thiotriphosphate); Escherichia coli [Marutzky 1976]
- 0.064 mM for L-leucine (37°C, pH 7.6, ATP-diphosphate exchange, DELTAChcLeuRS (a C-terminal 89-amino acid truncated enzyme form)); Homo sapiens [Ling 2005]
- 0.065 mM for tubercidin 5'-triphosphate; Escherichia coli [Marutzky 1976]
- 0.069 mM for L-leucine (ATP-diphosphate exchange reaction, mutant enzyme, pH 7.8, 37°C); Escherichia coli [Chen 2000]
- 0.07 mM for 8-Methylaminoadenosine 5'-triphosphate; Escherichia coli [Marutzky 1976]
- 0.075 mM for L-leucine (37°C, pH 7.6, ATP-diphosphate exchange, full-length enzyme); Homo sapiens [Ling 2005]
- 0.08 mM for ATP (mutant E292F, pH 7.8, 37°C); Escherichia coli [Du 2003]
- 0.09 mM for ATP (recombinant mitochondrial isozyme, pH 7.6, 37°C); Homo sapiens [Bullard 2000]
- 0.096 mM for L-norvaline (37°C); Aquifex aeolicus [Zhu 2009]
- 0.1 mM for ATP (mutants E292Q, E292D, and E292A, pH 7.8, 37°C); Escherichia coli [Du 2003]
- 0.11 mM for ATP; Saccharomyces cerevisiae [Chirikjian 1973]
- 0.11 mM for ATP (aminoacylation reaction, pH 7.8, 60°C); Aquifex aeolicus [Xu 2002]
- 0.11 mM for ATP (mutants E292D and E292K, pH 7.8, 37°C); Escherichia coli [Du 2003]
- 0.112 mM for ATP (65°C, wild-type enzyme); Aquifex aeolicus [Ling 2004]
- 0.1123 mM for ATP (pH 6.8, 65°C, recombinant wild-type enzyme); Aquifex aeolicus [Ma 2006]
- 0.113 mM for ATP (65°C, recombinant His6-tagged enzyme); Aquifex aeolicus [Ling 2004]
- 0.13 mM for ATP; Euglena gracilis [Imbault 1981]
- 0.13 mM for L-leucine (pH 7.5, 37°C); Homo sapiens [Lue 2005]
- 0.16 mM for 8-azaadenosine 5'-triphosphate; Escherichia coli [Marutzky 1976]
- 0.167 mM for norvaline; Saccharomyces cerevisiae [Yao 2008a]
- 0.18 mM for ATP; Phaseolus vulgaris [Souciet 1982]
- 0.22 mM for ATP (37°C, pH 7.8, mutant enzyme T252E); Escherichia coli [Xu 2004a]
- 0.228 mM for ATP (recombinant enzyme complex, 65°C); Aquifex aeolicus [Gouda 2002b]
- 0.23 mM for ATP (37°C, pH 7.8, mutant enzyme T25D); Escherichia coli [Xu 2004a]
- 0.24 mM for ATP (37°C, pH 7.8, native enzyme); Escherichia coli [Xu 2004a]
- 0.25 mM for ATP (aminoacylation reaction, mutant enzyme, pH 7.8, 37°C); Escherichia coli [Chen 2000]
- 0.25 mM for L-isoleucine (pH 7.5, 37°C); Escherichia coli [Lue 2005]
- 0.26 mM for ATP (native enzyme); Escherichia coli [Chen 1999]
- 0.26 mM for ATP (wild-type enzyme, pH 7.8, 37°C); Escherichia coli [Du 2003]
- 0.28 mM for ATP (aminoacylation reaction, wild-type enzyme, pH 7.8, 37°C); Escherichia coli [Chen 2000]
- 0.28 mM for ATP (recombinant enzyme); Escherichia coli [Chen 1999]
- 0.296 mM for ATP (pH 7.5, 65°C, mutant R106A); Pyrococcus horikoshii [Zhou 2010a]
- 0.3 mM for ATP; Saccharomyces cerevisiae [Wright 1981]
- 0.323 mM for ATP (pH 7.5, 65°C, mutant R97A); Pyrococcus horikoshii [Zhou 2010a]
- 0.33 mM for ATP (mutant lacking residues Q281 to D294, 45°C); Giardia intestinalis [Zhou 2009b]
- 0.351 mM for ATP (pH 7.5, 65°C, mutant V108A); Pyrococcus horikoshii [Zhou 2010a]
- 0.36 mM for ATP (ATP-diphosphate exchange reaction, pH 7.8, 37°C); Aquifex aeolicus [Xu 2002]
- 0.362 mM for ATP (pH 7.5, 65°C, mutant D98A); Pyrococcus horikoshii [Zhou 2010a]
- 0.366 mM for ATP (pH 7.5, 65°C, mutant K100A/Y109A); Pyrococcus horikoshii [Zhou 2010a]
- 0.37 mM for ATP (pH 7.5, 65°C, mutant N96A); Pyrococcus horikoshii [Zhou 2010a]
- 0.373 mM for ATP (pH 7.5, 65°C, mutant E114A); Pyrococcus horikoshii [Zhou 2010a]
- 0.38 mM for ATP (ATP-diphosphate exchange reaction, pH 7.8, 60°C); Aquifex aeolicus [Xu 2002]
- 0.383 mM for ATP (pH 7.5, 65°C, mutant T101A); Pyrococcus horikoshii [Zhou 2010a]
- 0.472 mM for ATP (pH 7.5, 65°C, mutant W103A); Pyrococcus horikoshii [Zhou 2010a]
- 0.531 mM for ATP (pH 7.5, 65°C, mutant K100A); Pyrococcus horikoshii [Zhou 2010a]
- 0.537 mM for ATP (pH 7.5, 65°C, mutant Y105A); Pyrococcus horikoshii [Zhou 2010a]
- 0.547 mM for ATP (pH 7.5, 65°C, mutant F119A); Pyrococcus horikoshii [Zhou 2010a]
- 0.55 mM for ATP (aminoacylation reaction, pH 7.8, 37°C); Aquifex aeolicus [Xu 2002]
- 0.551 mM for ATP (pH 7.5, 65°C, mutant D121A); Pyrococcus horikoshii [Zhou 2010a]
- 0.578 mM for ATP (pH 7.5, 65°C, wild-type enzyme); Pyrococcus horikoshii [Zhou 2010a]
- 0.584 mM for ATP (pH 7.5, 65°C, mutant K100A/Y105A); Pyrococcus horikoshii [Zhou 2010a]
- 0.59-1 mM for ATP (pH 7.5, 65°C, mutant Y109A); Pyrococcus horikoshii [Zhou 2010a]
- 0.653 mM for ATP (pH 8.2, 45°C, mutant W155A); Giardia intestinalis [Zhou 2010a]
- 0.675 mM for ATP (pH 8.2, 45°C, mutant Q154A); Giardia intestinalis [Zhou 2010a]
- 0.683 mM for ATP (pH 8.2, 45°C, mutant K170A); Giardia intestinalis [Zhou 2010a]
- 0.687 mM for ATP (pH 8.2, 45°C, mutant K166A); Giardia intestinalis [Zhou 2010a]
- 0.688 mM for ATP (wild-type, 45°C); Giardia intestinalis [Zhou 2009b]
- 0.698 mM for ATP (pH 8.2, 45°C, mutant K148A); Giardia intestinalis [Zhou 2010a]
- 0.698 mM for L-isoleucine (37°C); Aquifex aeolicus [Zhu 2009]
- 0.711 mM for ATP (pH 8.2, 45°C, mutant S153A); Giardia intestinalis [Zhou 2010a]
- 0.725 mM for ATP (37°C, pH 7.6, leucylation, DELTAChcLeuRS (a C-terminal 89-amino acid truncated enzyme form)); Homo sapiens [Ling 2005]
- 0.728 mM for ATP (pH 8.2, 45°C, mutant K142A); Giardia intestinalis [Zhou 2010a]
- 0.772 mM for ATP (pH 8.2, 45°C, mutant K141A); Giardia intestinalis [Zhou 2010a]
- 0.773 mM for ATP (37°C, pH 7.6, leucylation, full-length enzyme); Homo sapiens [Ling 2005]
- 0.796 mM for ATP (pH 7.5, 65°C, mutant I104A); Pyrococcus horikoshii [Zhou 2010a]
- 0.812 mM for ATP (pH 8.2, 45°C, mutant K139A); Giardia intestinalis [Zhou 2010a]
- 0.822 mM for ATP (pH 8.2, 45°C, mutant K144A); Giardia intestinalis [Zhou 2010a]
- 0.834 mM for ATP (pH 8.2, 45°C, mutant K152A); Giardia intestinalis [Zhou 2010a]
- 0.837 mM for ATP (pH 7.5, 65°C, mutant E113A); Pyrococcus horikoshii [Zhou 2010a]
- 0.891 mM for L-leucine (isoform LeuRS2, in 20 mM Tris-HCl, pH 9.0, 3.5 M KCl, 30 mM MgCl2, 1 mM dithiohtreitol, at 40°C); Natrialba magadii [Fang 2014]
- 0.9 mM for L-leucine (mutant D399A, pH 7.6, 30°C); Homo sapiens [Pang 2009]
- 0.983 mM for L-methionine (37°C); Aquifex aeolicus [Zhu 2009]
- 0.99 mM for ATP (recombinant mitochondrial isozyme mutant, 37°C); Homo sapiens [Yao 2003]
- 1 mM for 8-bromoadenosine 5'-triphosphate; Escherichia coli [Marutzky 1976]
- 1 mM for 8-bromoadenosine 5'-triphosphate (3'-dATP, tubercidin triphosphate); Neurospora crassa [Kunugi 1986]
- 1.025 mM for ATP (pH 8.2, 45°C, mutant D173A); Giardia intestinalis [Zhou 2010a]
- 1.034 mM for L-didehydroleucine (mutant T252Y); Escherichia coli [Tang 2009]
- 1.157 mM for ATP (pH 7.5, 65°C, mutant T118A); Pyrococcus horikoshii [Zhou 2010a]
- 1.169 mM for ATP (pH 8.2, 45°C, mutant E165A); Giardia intestinalis [Zhou 2010a]
- 1.308 mM for ATP (37°C, pH 7.6, ATP-diphosphate exchange, full-length enzyme); Homo sapiens [Ling 2005]
- 1.349 mM for ATP (37°C, pH 7.6, ATP-diphosphate exchange, DELTAChcLeuRS (a C-terminal 89-amino acid truncated enzyme form)); Homo sapiens [Ling 2005]
- 14 mM for L-isoleucine (pH 7.5, 37°C); Homo sapiens [Lue 2005]
- 2.04 mM for L-isoleucine (wild-type, pH 7.6, 30°C); Homo sapiens [Pang 2009]
- 2.129 mM for ATP (pH 8.2, 45°C, mutant E167A); Giardia intestinalis [Zhou 2010a]
- 2.177 mM for ATP (pH 7.5, 65°C, mutant I115A); Pyrococcus horikoshii [Zhou 2010a]
- 2.245 mM for L-oxonorvaline (mutant T252Y); Escherichia coli [Tang 2009]
- 2.8 mM for L-isoleucine (ATP-diphosphate exchange reaction, mutant enzyme, pH 7.8, 37°C); Escherichia coli [Chen 2000]
- 3.3 mM for L-isoleucine (mutant D399A, pH 7.6, 30°C); Homo sapiens [Pang 2009]
- 3.5 mM for L-isoleucine (ATP-diphosphate exchange reaction, wild-type enzyme, pH 7.8, 37°C); Escherichia coli [Chen 2000]
- 6.2 mM for L-methionine (ATP-diphosphate exchange reaction, mutant enzyme, pH 7.8, 37°C); Escherichia coli [Chen 2000]
- 7.5 mM for L-methionine (ATP-diphosphate exchange reaction, wild-type enzyme, pH 7.8, 37°C); Escherichia coli [Chen 2000]
- 8.713 mM for L-isoleucine; Saccharomyces cerevisiae [Yao 2008a]

kcat:
- kinetics, mutant enzymes; Escherichia coli [Chen 2001]
- turnover number for hydrolytic editing of mischarged Ile-tRNALeu(GAG); Aquifex aeolicus [Zhao 2005]
- turnover numbers for tRNALeu(UUR) variants; Homo sapiens [Sohm 2004]
- 0.000018 s-1 for tRNALeuUUR (human derived substrate, pH 7.0, 37°C, recombinant mutant L570K); Escherichia coli [Lue 2007]
- 0.00016 s-1 for tRNALeuUUR (human derived substrate, pH 7.0, 37°C, recombinant wild-type enzyme); Escherichia coli [Lue 2007]
- 0.000418 s-1 for Natrialba magadii tRNALeu(CAA) (isoform LeuRS2, in 20 mM Tris-HCl, pH 9.0, 3.5 M KCl, 30 mM MgCl2, 1 mM dithiohtreitol, at 40°C); Natrialba magadii [Fang 2014]
- 0.000668 s-1 for Natrialba magadii tRNALeu(GAG) (isoform LeuRS2, in 20 mM Tris-HCl, pH 9.0, 3.5 M KCl, 30 mM MgCl2, 1 mM dithiohtreitol, at 40°C); Natrialba magadii [Fang 2014]
- 0.00119 s-1 for L-leucyl-Pyrococcus horikoshii tRNALeu(GAG) (isoform LeuRS2, in 20 mM Tris-HCl, pH 9.0, 3.5 M KCl, 30 mM MgCl2, 1 mM dithiohtreitol, at 40°C); Natrialba magadii [Fang 2014]
- 0.0017 s-1 for tRNALeuUUR (human derived substrate, pH 7.0, 37°C, recombinant mutant L570F); Escherichia coli [Lue 2007]
- 0.003 s-1 for tRNALeu (37°C, pH 7.8, mutant enzyme Q269stop); Aquifex aeolicus [Zheng 2004]
- 0.003 s-1 for tRNALeu from Escherichia coli (recombinant enzyme complex, 55°C); Aquifex aeolicus [Gouda 2002b]
- 0.003 s-1 for tRNALeuUUR (human derived substrate, pH 7.0, 37°C, recombinant mutant K600L); Homo sapiens [Lue 2007]
- 0.0055 s-1 for tRNAGAGLeu (pH 7.8, 37°C, recombinant mutant R703A); Pyrococcus horikoshii [Yan 2015]
- 0.006 s-1 for tRNALeu from Aquifex aeolicus (recombinant enzyme complex, 55°C); Aquifex aeolicus [Gouda 2002b]
- 0.00961 s-1 for L-leucine (isoform LeuRS2, in 20 mM Tris-HCl, pH 9.0, 3.5 M KCl, 30 mM MgCl2, 1 mM dithiohtreitol, at 40°C); Natrialba magadii [Fang 2014]
- 0.017 s-1 for tRNAGAGLeu (pH 7.8, 37°C, recombinant mutant K696A); Pyrococcus horikoshii [Yan 2015]
- 0.02 s-1 for tRNAGAGLeu (pH 7.8, 37°C, recombinant wild-type enzyme); Pyrococcus horikoshii [Yan 2015]
- 0.02 s-1 for tRNALeu(UAA) (pH 7.5, 37°C, mutant enzyme T247V/T248V); Escherichia coli [Zhai 2005]
- 0.028 s-1 for tRNALeu (37°C, pH 7.6, tRNALeu from calf liver, leucylation, full-length enzyme); Homo sapiens [Ling 2005]
- 0.041 s-1 for tRNAGAGLeu (pH 7.8, 37°C, recombinant mutant K692A); Pyrococcus horikoshii [Yan 2015]
- 0.0418 s-1 for L-leucyl-Pyrococcus horikoshii tRNALeu(GAG) (isoform LeuRS1, in 20 mM Tris-HCl, pH 9.0, 3.5 M KCl, 30 mM MgCl2, 1 mM dithiohtreitol, at 40°C); Natrialba magadii [Fang 2014]
- 0.0464 s-1 for Natrialba magadii tRNALeu(CAA) (isoform LeuRS1, in 20 mM Tris-HCl, pH 9.0, 3.5 M KCl, 30 mM MgCl2, 1 mM dithiohtreitol, at 40°C); Natrialba magadii [Fang 2014]
- 0.05 s-1 for tRNAGAGLeu (pH 7.8, 37°C, recombinant mutant K699A); Pyrococcus horikoshii [Yan 2015]
- 0.05 s-1 for tRNALeu (mutant R449K); Saccharomyces cerevisiae [Nawaz 2007]
- 0.059 s-1 for tRNALeu (37°C, pH 7.6, tRNALeu from calf liver, leucylation, DELTAChcLeuRS (a C-terminal 89-amino acid truncated enzyme form)); Homo sapiens [Ling 2005]
- 0.06 s-1 for L-oxonorvaline (mutant T252Y); Escherichia coli [Tang 2009]
- 0.064 s-1 for Natrialba magadii tRNALeu(GAG) (isoform LeuRS1, in 20 mM Tris-HCl, pH 9.0, 3.5 M KCl, 30 mM MgCl2, 1 mM dithiohtreitol, at 40°C); Natrialba magadii [Fang 2014]
- 0.067 s-1 for tRNAGAGLeu (pH 7.8, 37°C, recombinant mutant K698A); Pyrococcus horikoshii [Yan 2015]
- 0.07 s-1 for L-isoleucine (pH 7.5, 37°C); Homo sapiens [Lue 2005]
- 0.072 s-1 for tRNALeu (37°C, pH 7.8, mutant enzyme N152A); Aquifex aeolicus [Zheng 2004]
- 0.084 s-1 for tRNALeu from Escherichia coli (aminoacylation reaction, pH 7.8, 37°C); Aquifex aeolicus [Xu 2002]
- 0.09 s-1 for tRNALeuUUR (human derived substrate, pH 7.0, 37°C, recombinant wild-type enzyme); Homo sapiens [Lue 2007]
- 0.094 s-1 for ATP (recombinant enzyme complex, 65°C); Aquifex aeolicus [Gouda 2002b]
- 0.1 s-1 for L-isoleucine (pH 7.5, 37°C); Escherichia coli [Lue 2005]
- 0.1 s-1 for tRNALeu(UAA) (pH 7.5, 37°C, mutant enzyme T247A/T248A); Escherichia coli [Zhai 2005]
- 0.11 s-1 for tRNALeuA73G (37°C, pH 7.8); Aquifex aeolicus [Xu 2004b]
- 0.12 s-1 for tRNALeu (recombinant mitochondrial isozyme, pH 7.6, 37°C); Homo sapiens [Bullard 2000]
- 0.12 s-1 for tRNALeu (wild-type enzyme); Escherichia coli [Zhai 2007]
- 0.13 s-1 for tRNALeuUUR (human derived substrate, pH 7.0, 37°C, recombinant mutant K600F); Homo sapiens [Lue 2007]
- 0.134 s-1 for L-leucine (recombinant enzyme complex, 65°C); Aquifex aeolicus [Gouda 2002b]
- 0.14 s-1 for tRNALeuUUR (human derived substrate, pH 7.0, 37°C, recombinant mutant K600R); Homo sapiens [Lue 2007]
- 0.177 s-1 for tRNALeu (truncation mutant DELTA911-913, pH 7.5, 37°C); Pyrococcus horikoshii [Fukunaga 2007]
- 0.18 s-1 for L-leucine (recombinant mitochondrial isozyme mutant, 37°C); Homo sapiens [Yao 2003]
- 0.18 s-1 for tRNAGAGLeu (pH 7.5, 37°C, recombinant mutant R668E/R672E); Escherichia coli [Yan 2015]
- 0.19 s-1 for L-isoleucyl-tRNALeu (mutant Y515A, pH 7.5, 37°C); Giardia intestinalis [Zhou 2009a]
- 0.19 s-1 for tRNAGAGLeu (pH 7.8, 65°C, recombinant mutant R94E/R98E); Aquifex aeolicus [Yan 2015]
- 0.2 s-1 for tRNALeu (mutant W445Y); Saccharomyces cerevisiae [Nawaz 2007]
- 0.2 s-1 for tRNALeu (pH 8.2, 45°C, mutant K142A); Giardia intestinalis [Zhou 2010a]
- 0.2 s-1 for tRNALeu (pH 8.2, 45°C, mutant K144A); Giardia intestinalis [Zhou 2010a]
- 0.22 s-1 for ATP (recombinant mitochondrial isozyme mutant, 37°C); Homo sapiens [Yao 2003]
- 0.23 s-1 for L-leucine (recombinant mitochondrial isozyme mutant, 37°C); Homo sapiens [Yao 2003]
- 0.27 s-1 for ATP (37°C, pH 7.6, leucylation, full-length enzyme); Homo sapiens [Ling 2005]
- 0.3 s-1 for L-leucine (37°C, pH 7.6, leucylation, full-length enzyme); Homo sapiens [Ling 2005]
- 0.31 s-1 for tRNAGAGLeu (pH 7.5, 37°C, recombinant mutant R668A/R672A); Escherichia coli [Yan 2015]
- 0.31 s-1 for tRNALeu (37°C, pH 7.8, mutant enzyme R94A); Aquifex aeolicus [Zheng 2004]
- 0.31 s-1 for tRNALeuA35G (37°C, pH 7.8); Aquifex aeolicus [Xu 2004b]
- 0.32 s-1 for tRNALeu (37°C, pH 7.8, mutant enzyme V286stop); Aquifex aeolicus [Zheng 2004]
- 0.32 s-1 for tRNALeu (37°C, pH 7.8, wild-type enzyme); Aquifex aeolicus [Zheng 2004]
- 0.331 s-1 for tRNALeu (full-length enzyme, pH 7.5, 37°C); Pyrococcus horikoshii [Fukunaga 2007]
- 0.34 s-1 for L-isoleucine (wild-type, pH 7.6, 30°C); Homo sapiens [Pang 2009]
- 0.35 s-1 for tRNALeuCUN (Escherichia coli derived substrate, pH 7.0, 37°C, recombinant mutant K600L); Homo sapiens [Lue 2007]
- 0.39 s-1 for L-leucine (aminoacylation reaction, pH 7.8, 37°C); Aquifex aeolicus [Xu 2002]
- 0.39 s-1 for tRNALeu (37°C, pH 7.8, mutant enzyme G237D); Aquifex aeolicus [Zheng 2004]
- 0.39 s-1 for tRNALeu (37°C, pH 7.8, mutant enzyme N163A); Aquifex aeolicus [Zheng 2004]
- 0.39 s-1 for tRNALeu from Aquifex aeolicus (aminoacylation reaction, pH 7.8, 37°C); Aquifex aeolicus [Xu 2002]
- 0.39 s-1 for tRNALeuCUN (Escherichia coli derived substrate, pH 7.0, 37°C, recombinant wild-type enzyme); Homo sapiens [Lue 2007]
- 0.4 s-1 for tRNALeu (37°C, pH 7.8, mutant enzyme Q234H); Aquifex aeolicus [Zheng 2004]
- 0.4 s-1 for tRNALeu (mutant V338A); Escherichia coli [Zhai 2007]
- 0.4 s-1 for tRNALeu (mutant V338D); Escherichia coli [Zhai 2007]
- 0.4 s-1 for tRNALeu (mutant V338E); Escherichia coli [Zhai 2007]
- 0.4 s-1 for tRNALeu (mutant V338F); Escherichia coli [Zhai 2007]
- 0.4 s-1 for tRNALeu (mutant V338L); Escherichia coli [Zhai 2007]
- 0.4 s-1 for tRNALeu from Escherichia coli (aminoacylation reaction, pH 7.8, 60°C); Aquifex aeolicus [Xu 2002]
- 0.42 s-1 for tRNALeu (37°C, pH 7.8, mutant enzyme K238A); Aquifex aeolicus [Zheng 2004]
- 0.47 s-1 for tRNALeu (37°C, pH 7.8, mutant enzyme M159A); Aquifex aeolicus [Zheng 2004]
- 0.48 s-1 for L-isoleucyl-tRNALeu (mutant Y520A, pH 7.5, 37°C); Giardia intestinalis [Zhou 2009a]
- 0.5 s-1 for tRNALeu (37°C, pH 7.8); Aquifex aeolicus [Xu 2004b]
- 0.51 s-1 for L-isoleucine (mutant D399A, pH 7.6, 30°C); Homo sapiens [Pang 2009]
- 0.53 s-1 for tRNAGAGLeu (pH 7.5, 37°C, recombinant mutant R672E); Escherichia coli [Yan 2015]
- 0.55 s-1 for ATP (37°C, pH 7.6, leucylation, DELTAChcLeuRS (a C-terminal 89-amino acid truncated enzyme form)); Homo sapiens [Ling 2005]
- 0.56 s-1 for L-leucine (37°C, pH 7.6, leucylation, DELTAChcLeuRS (a C-terminal 89-amino acid truncated enzyme form)); Homo sapiens [Ling 2005]
- 0.56 s-1 for tRNACAGLeu (pH 7.8, 37°C, recombinant mutant R668A); Homo sapiens [Yan 2015]
- 0.563 s-1 for L-leucine (isoform LeuRS1, in 20 mM Tris-HCl, pH 9.0, 3.5 M KCl, 30 mM MgCl2, 1 mM dithiohtreitol, at 40°C); Natrialba magadii [Fang 2014]
- 0.59 s-1 for tRNAGAGLeu (pH 7.5, 37°C, recombinant mutant R668E); Escherichia coli [Yan 2015]
- 0.59 s-1 for tRNALeu (37°C, pH 7.8, mutant enzyme L283F); Aquifex aeolicus [Zheng 2004]
- 0.6 s-1 for tRNALeu (mutant R451K); Saccharomyces cerevisiae [Nawaz 2007]
- 0.66 s-1 for tRNALeu (37°C, pH 7.8, mutant enzyme K160N); Aquifex aeolicus [Zheng 2004]
- 0.67 s-1 for tRNAGAGLeu (pH 7.8, 65°C, recombinant mutant R94A/R98A); Aquifex aeolicus [Yan 2015]
- 0.7 s-1 for tRNALeu (pH 8.2, 45°C, recombinant mutant DELTAESI/DELTAHsESI); Giardia intestinalis [Zhou 2010b]
- 0.74 s-1 for ATP (37°C, pH 7.6, ATP-diphosphate exchange, DELTAChcLeuRS (a C-terminal 89-amino acid truncated enzyme form)); Homo sapiens [Ling 2005]
- 0.79 s-1 for ATP (37°C, pH 7.6, ATP-diphosphate exchange, full-length enzyme); Homo sapiens [Ling 2005]
- 0.8 s-1 for ATP (mutant E292K, pH 7.8, 37°C); Escherichia coli [Du 2003]
- 0.8 s-1 for ATP (recombinant mitochondrial isozyme, pH 7.6, 37°C); Homo sapiens [Bullard 2000]
- 0.8 s-1 for L-leucine (mutant E292K, pH 7.8, 37°C); Escherichia coli [Du 2003]
- 0.8 s-1 for L-leucine (mutant enzyme T252A, aminoacylation); Escherichia coli [Mursinna 2004]
- 0.8 s-1 for tRNALeu (mutant E292K, pH 7.8, 37°C); Escherichia coli [Du 2003]
- 0.8 s-1 for tRNALeu (pH 8.2, 45°C, mutant D173A); Giardia intestinalis [Zhou 2010a]
- 0.8 s-1 for tRNALeu (pH 8.2, 45°C, mutant K141A); Giardia intestinalis [Zhou 2010a]
- 0.8 s-1 for tRNALeu (pH 8.2, 45°C, mutant Q154A); Giardia intestinalis [Zhou 2010a]
- 0.8 s-1 for tRNALeu(UAA) (pH 7.5, 37°C, mutant enzyme T247V); Escherichia coli [Zhai 2005]
- 0.81 s-1 for L-leucine (37°C, pH 7.6, ATP-diphosphate exchange, DELTAChcLeuRS (a C-terminal 89-amino acid truncated enzyme form)); Homo sapiens [Ling 2005]
- 0.82 s-1 for L-leucine (37°C, pH 7.6, ATP-diphosphate exchange, full-length enzyme); Homo sapiens [Ling 2005]
- 0.84 s-1 for tRNALeu (37°C, pH 7.8, mutant enzyme A156V); Aquifex aeolicus [Zheng 2004]
- 0.85 s-1 for tRNAUAALeu (pH 7.8, 30°C, recombinant mutant K456E); Mesomycoplasma mobile [Yan 2015]
- 0.89 s-1 for tRNAGAGLeu (pH 7.8, 65°C, recombinant mutant R94E); Aquifex aeolicus [Yan 2015]
- 0.9 s-1 for tRNALeu (pH 7.5, 37°C, recombinant LS-domain deletion mutant); Escherichia coli [Vu 2007]
- 0.9 s-1 for tRNALeu(UAA) (pH 7.5, 37°C, mutant enzyme T248V); Escherichia coli [Zhai 2005]
- 0.93 s-1 for L-isoleucyl-tRNALeu (mutant Y520H, pH 7.5, 37°C); Giardia intestinalis [Zhou 2009a]
- 1 s-1 for L-leucine (mutant Y515E, pH 8.2, 45°C); Giardia intestinalis [Zhou 2009a]
- 1 s-1 for tRNAGAGLeu (pH 7.8, 65°C, recombinant mutant R98E); Aquifex aeolicus [Yan 2015]
- 1 s-1 for tRNALeu (pH 8.2, 45°C, recombinant mutant T341A); Giardia intestinalis [Zhou 2010b]
- 1.08 s-1 for L-didehydroleucine (mutant T252Y); Escherichia coli [Tang 2009]
- 1.1 s-1 for L-leucine (mutant Y520H, pH 8.2, 45°C); Giardia intestinalis [Zhou 2009a]
- 1.1 s-1 for tRNALeu (pH 8.2, 45°C, mutant S153A); Giardia intestinalis [Zhou 2010a]
- 1.1 s-1 for tRNALeu (pH 8.2, 45°C, recombinant mutant D444A); Giardia intestinalis [Zhou 2010b]
- 1.1 s-1 for tRNALeu (pH 8.2, 45°C, recombinant mutant T341R); Giardia intestinalis [Zhou 2010b]
- 1.2 s-1 for tRNALeu (pH 8.2, 45°C, mutant E167A); Giardia intestinalis [Zhou 2010a]
- 1.28 s-1 for L-leucine; Aquifex aeolicus [Yao 2008b]
- 1.3 s-1 for tRNAGAGLeu (pH 7.8, 65°C, recombinant mutant R94A); Aquifex aeolicus [Yan 2015]
- 1.3 s-1 for tRNALeu (mutant enzyme, pH 7.8, 37°C); Escherichia coli [Chen 2000]
- 1.3 s-1 for tRNALeu (pH 8.2, 45°C, mutant K152A); Giardia intestinalis [Zhou 2010a]
- 1.3 s-1 for tRNALeu (pH 8.2, 45°C, recombinant mutant R338A); Giardia intestinalis [Zhou 2010b]
- 1.3 s-1 for tRNAUAALeu (pH 7.8, 30°C, recombinant mutant K456A); Mesomycoplasma mobile [Yan 2015]
- 1.4 s-1 for L-leucine (aminoacylation reaction, pH 7.8, 60°C); Aquifex aeolicus [Xu 2002]
- 1.4 s-1 for L-leucine (mutant Y520E, pH 8.2, 45°C); Giardia intestinalis [Zhou 2009a]
- 1.4 s-1 for L-leucine (pH 6.8, 65°C, recombinant wild-type enzyme); Aquifex aeolicus [Ma 2006]
- 1.4 s-1 for tRNAGAGLeu (pH 7.5, 37°C, recombinant mutant R668A); Escherichia coli [Yan 2015]
- 1.4 s-1 for tRNALeu (pH 8.2, 45°C, mutant K170A); Giardia intestinalis [Zhou 2010a]
- 1.48 s-1 for ATP (65°C, wild-type enzyme); Aquifex aeolicus [Ling 2004]
- 1.48 s-1 for tRNALeu(GAG) (65°C, wild-type enzyme); Aquifex aeolicus [Ling 2004]
- 1.5 s-1 for ATP (mutant E292S, pH 7.8, 37°C); Escherichia coli [Du 2003]
- 1.5 s-1 for L-leucine (mutant enzyme, pH 7.8, 37°C); Escherichia coli [Chen 2000]
- 1.5 s-1 for tRNAGAGLeu (pH 7.8, 65°C, recombinant mutant R98A); Aquifex aeolicus [Yan 2015]
- 1.5 s-1 for tRNAGAGLeu (pH 7.8, 65°C, recombinant wild-type enzyme); Aquifex aeolicus [Yan 2015]
- 1.5 s-1 for tRNALeu (pH 8.2, 45°C, mutant K139A); Giardia intestinalis [Zhou 2010a]
- 1.5 s-1 for tRNALeu from Aquifex aeolicus (aminoacylation reaction, pH 7.8, 60°C); Aquifex aeolicus [Xu 2002]
- 1.5 s-1 for tRNALeuGAG (pH 6.8, 65°C, recombinant wild-type enzyme); Aquifex aeolicus [Ma 2006]
- 1.52 s-1 for L-isoleucyl-tRNALeu (wild-type, pH 7.5, 37°C); Giardia intestinalis [Zhou 2009a]
- 1.57 s-1 for L-leucine (65°C, wild-type enzyme); Aquifex aeolicus [Ling 2004]
- 1.59 s-1 for tRNALeu(GAG) (65°C, recombinant His6-tagged enzyme); Aquifex aeolicus [Ling 2004]
- 1.6 s-1 for ATP (mutant enzyme, pH 7.8, 37°C); Escherichia coli [Chen 2000]
- 1.6 s-1 for L-leucine (mutant E292S, pH 7.8, 37°C); Escherichia coli [Du 2003]
- 1.6 s-1 for tRNALeu (mutant E292S, pH 7.8, 37°C); Escherichia coli [Du 2003]
- 1.6 s-1 for tRNALeu(UAA) (mutant enzyme T252A, aminoacylation); Escherichia coli [Mursinna 2004]
- 1.79 s-1 for L-leucine (65°C, recombinant His6-tagged enzyme); Aquifex aeolicus [Ling 2004]
- 1.8 s-1 for ATP (aminoacylation reaction, pH 7.8, 60°C); Aquifex aeolicus [Xu 2002]

References:
[Wright 1981] Wright, H.T.; Nurse, K.C.; Goldstein, D.J. Naldixic acid, oxolinic acid, and novobiocin inhibit yeast glycyl- and leucyl-transfer RNA synthetases (1981), Science, 213, 455-456.
[Chirikjian 1973] Chirikjian, J.G.; Kanagalingam, K.; Lau, E.; Fresco, J.R. Purification and properties of leucyl-tRNA synthetase from bakers' yeast (1973), J. Biol. Chem., 248, 1074-1079.
[Lin 1975] Lin, C.S.; Irwin, R.; Chirikjian, J.G. Kinetic studies of leucyl transfer RNA synthetase from bakers' yeast. Order of addition of substrates and release of products (1975), J. Biol. Chem., 250, 9299-9303.
[Marutzky 1976] Marutzky, R.; Flossdorf, J.; Kula, M.R. ATP-analogue as substrates for leucyl-TRNA synthetase from Escherichia coli MRE 600 (1976), Nucleic Acids Res., 3, 2067-2077.
[Imbault 1981] Imbault, P.; Colas, B.; Sarantoglou, V.; Boulanger, Y.; Weil, J.H. Chloroplast leucyl-tRNA synthetase from Euglena gracilis. Purification, kinetic analysis, and structural characterization (1981), Biochemistry, 20, 5855-5859.
[Sarantoglou 1981] Sarantoglou, V.; Imbault, P.; Weil, J.H. Purification of Euglena gracilis cytoplasmic leucyl tRNA synthetase (1981), Plant Sci. Lett., 22, 291-297.
[Souciet 1982] Souciet, G.; Dietrich, A.; Colas, B.; Razafimahatratra, P.; Weil, J.H. Purification and properties of chloroplast leucyl-tRNA synthetase from a higher plant. Phaseolus vulgaris (1982), J. Biol. Chem., 257, 9598-9604.
[Kunugi 1986] Kunugi, S.; Uehara-Kunugi, Y.; v.d.Haar, F.; Schischkoff, J.; Freist, W.; Englisch, U.; Cramer, F. Biochemical comparison of the Neurospora crassa wild type and the temperature-sensitive and leucine-auxotroph mutant leu-5 (1986), Eur. J. Biochem., 158, 43-49.
[Bergmann 1961] Bergmann, F.H.; Berg, P.; Dieckmann, M. The Enzymic synthesis of amino acyl derivatives of ribonucleic acid. II. The preparation of leucyl-, valyl-, isoleucyl-, and methionyl ribonucleic acid synthetases from Escherichia coli (1961), J. Biol. Chem., 236, 1735-1740.
[Chen 2000] Chen, J.F.; Guo, N.N.; Li, T.; Wang, E.D.; Wang, Y.L. CP1 domain in Escherichia coli leucyl-tRNA synthetase is crucial for its editing function (2000), Biochemistry, 39, 6726-6731.
[Chen 2001] Chen, J.F.; Li, T.; Wang, E.D.; Wang, Y.L. Effect of alanine-293 replacement on the activity, ATP binding, and editing of Escherichia coli leucyl-tRNA synthetase (2001), Biochemistry, 40, 1144-1149.
[Bullard 2000] Bullard, J.M.; Cai, Y.C.; Spremulli, L.L. Expression and characterization of the human mitochondrial leucyl-tRNA synthetase (2000), Biochim. Biophys. Acta, 1490, 245-258.
[Gouda 2002b] Gouda, M.; Yokogawa, T.; Asahara, H.; Nishikawa, K. Leucyl-tRNA synthetase from the extreme thermophile Aquifex aeolicus has a heterodimeric quaternary structure (2002), FEBS Lett., 518, 139-143.
[Xu 2002] Xu, M.G.; Chen, J.F.; Martin, F.; Zhao, M.W.; Eriani, G.; Wang, E.D. Leucyl-tRNA synthetase consisting of two subunits from hyperthermophilic bacteria Aquifex aeolicus (2002), J. Biol. Chem., 277, 41590-41596.
[Du 2003] Du, X.; Wang, E.D. E292 is important for the aminoacylation activity of Escherichia coli leucyl-tRNA synthetase (2003), J. Protein Chem., 22, 71-76.
[Chen 1999] Chen, J.; Li, Y.; Wang, E.; Wang, Y. High-level expression and single-step purification of leucyl-tRNA synthetase from Escherichia coli (1999), Protein Expr. Purif., 15, 115-120.
[Yao 2003] Yao, Y.N.; Wang, L.; Wu, X.F.; Wang, E.D. Human mitochondrial leucyl-tRNA synthetase with high activity produced from Escherichia coli (2003), Protein Expr. Purif., 30, 112-116.
[Xu 2004a] Xu, M.G.; Li, J.; Du, X.; Wang, E.D. Groups on the side chain of T252 in Escherichia coli leucyl-tRNA synthetase are important for discrimination of amino acids and cell viability (2004), Biochem. Biophys. Res. Commun., 318, 11-16.
[Mursinna 2004] Mursinna, R.S.; Lee, K.W.; Briggs, J.M.; Martinis, S.A. Molecular dissection of a critical specificity determinant within the amino acid editing domain of leucyl-tRNA synthetase (2004), Biochemistry, 43, 155-165.
[Zhai 2005] Zhai, Y.; Martinis, S.A. Two conserved threonines collaborate in the Escherichia coli leucyl-tRNA synthetase amino acid editing mechanism (2005), Biochemistry, 44, 15437-15443.
[Lue 2005] Lue, S.W.; Kelley, S.O. An aminoacyl-tRNA synthetase with a defunct editing site (2005), Biochemistry, 44, 3010-3016.
[Zhao 2005] Zhao, M.W.; Zhu, B.; Hao, R.; Xu, M.G.; Eriani, G.; Wang, E.D. Leucyl-tRNA synthetase from the ancestral bacterium Aquifex aeolicus contains relics of synthetase evolution (2005), EMBO J., 24, 1430-1439.
[Xu 2004b] Xu, M.G.; Zhao, M.W.; Wang, E.D. Leucyl-tRNA synthetase from the hyperthermophilic bacterium Aquifex aeolicus recognizes minihelices (2004), J. Biol. Chem., 279, 32151-32158.
[Ling 2005] Ling, C.; Yao, Y.N.; Zheng, Y.G.; Wei, H.; Wang, L.; Wu, X.F.; Wang, E.D. The C-terminal appended domain of human cytosolic leucyl-tRNA synthetase is indispensable in its interaction with arginyl-tRNA synthetase in the multi-tRNA synthetase complex (2005), J. Biol. Chem., 280, 34755-34763.
[Sohm 2004] Sohm, B.; Sissler, M.; Park, H.; King, M.P.; Florentz, C. Recognition of human mitochondrial tRNALeu(UUR) by its cognate leucyl-tRNA synthetase (2004), J. Mol. Biol., 339, 17-29.
[Zheng 2004] Zheng, Y.G.; Wei, H.; Ling, C.; Martin, F.; Eriani, G.; Wang, E.D. Two distinct domains of the beta subunit of Aquifex aeolicus leucyl-tRNA synthetase are involved in tRNA binding as revealed by a three-hybrid selection (2004), Nucleic Acids Res., 32, 3294-3303.
[Ling 2004] Ling, C.; Zheng, Y.G.; Wang, E.D. High-level expression and single-step purification of leucyl-tRNA synthetase from Aquifex aeolicus (2004), Protein Expr. Purif., 36, 146-149.
[Ma 2006] Ma, J.J.; Zhao, M.W.; Wang, E.D. Split leucine-specific domain of leucyl-tRNA synthetase from the hyperthermophilic bacterium Aquifex aeolicus (2006), Biochemistry, 45, 14809-14816.
[Zhai 2007] Zhai, Y.; Nawaz, M.H.; Lee, K.W.; Kirkbride, E.; Briggs, J.M.; Martinis, S.A. Modulation of substrate specificity within the amino acid editing site of leucyl-tRNA synthetase (2007), Biochemistry, 46, 3331-3337.
[Lue 2007] Lue, S.W.; Kelley, S.O. A single residue in leucyl-tRNA synthetase affecting amino acid specificity and tRNA aminoacylation (2007), Biochemistry, 46, 4466-4472.
[Fukunaga 2007] Fukunaga, R.; Yokoyama, S. The C-terminal domain of the archaeal leucyl-tRNA synthetase prevents misediting of isoleucyl-tRNA(Ile) (2007), Biochemistry, 46, 4985-4996.
[Vu 2007] Vu, M.T.; Martinis, S.A. A unique insert of leucyl-tRNA synthetase is required for aminoacylation and not amino acid editing (2007), Biochemistry, 46, 5170-5176.
[Nawaz 2007] Nawaz, M.H.; Pang, Y.L.; Martinis, S.A. Molecular and functional dissection of a putative RNA-binding region in yeast mitochondrial leucyl-tRNA synthetase (2007), J. Mol. Biol., 367, 384-394.
[Yao 2008a] Yao, P.; Zhou, X.L.; He, R.; Xue, M.Q.; Zheng, Y.G.; Wang, Y.F.; Wang, E.D. Unique residues crucial for optimal editing in yeast cytoplasmic Leucyl-tRNA synthetase are revealed by using a novel knockout yeast strain (2008), J. Biol. Chem., 283, 22591-22600.
[Yao 2008b] Yao, P.; Zhu, B.; Jaeger, S.; Eriani, G.; Wang, E.D. Recognition of tRNALeu by Aquifex aeolicus leucyl-tRNA synthetase during the aminoacylation and editing steps (2008), Nucleic Acids Res., 36, 2728-2738.
[Zhou 2009a] Zhou, X.L.; Wang, E.D. Two tyrosine residues outside the editing active site in Giardia lamblia leucyl-tRNA synthetase are essential for the post-transfer editing (2009), Biochem. Biophys. Res. Commun., 386, 510-515.
[Zhou 2009b] Zhou, X.L.; Yao, P.; Ruan, L.L.; Zhu, B.; Luo, J.; Qu, L.H.; Wang, E.D. A unique insertion in the CP1 domain of Giardia lamblia leucyl-tRNA synthetase (2009), Biochemistry, 48, 1340-1347.
[Pang 2009] Pang, Y.L.; Martinis, S.A. A paradigm shift for the amino acid editing mechanism of human cytoplasmic leucyl-tRNA synthetase (2009), Biochemistry, 48, 8958-8964.
[Tang 2009] Tang, Y.; Wang, P.; Van Deventer, J.; Link, A.; Tirrell, D. Introduction of an aliphatic ketone into recombinant proteins in a bacterial strain that overexpresses an editing-impaired leucyl-tRNA synthetase (2009), ChemBioChem, 10, 2188-2190.
[Zhu 2009] Zhu, B.; Yao, P.; Tan, M.; Eriani, G.; Wang, E. tRNA-independent pretransfer editing by class I leucyl-tRNA synthetase (2009), J. Biol. Chem., 284, 3418-3424.
[Zhou 2010a] Zhou, X.L.; Wang, M.; Tan, M.; Huang, Q.; Eriani, G.; Wang, E.D. Functional characterization of leucine-specific domain 1 from eukaryal and archaeal leucyl-tRNA synthetases (2010), Biochem. J., 429, 505-513.
[Zhou 2010b] Zhou, X.L.; Tan, M.; Wang, M.; Chen, X.; Wang, E.D. Post-transfer editing by a eukaryotic leucyl-tRNA synthetase resistant to the broad-spectrum drug AN2690 (2010), Biochem. J., 430, 325-333.
[Chen 2011] Chen, X.; Ma, J.J.; Tan, M.; Yao, P.; Hu, Q.H.; Eriani, G.; Wang, E.D. Modular pathways for editing non-cognate amino acids by human cytoplasmic leucyl-tRNA synthetase (2011), Nucleic Acids Res., 39, 235-247.
[Tan 2013] Tan, M.; Zhu, B.; Liu, R.J.; Chen, X.; Zhou, X.L.; Wang, E.D. Interdomain communication modulates the tRNA-dependent pre-transfer editing of leucyl-tRNA synthetase (2013), Biochem. J., 449, 123-131.
[Hu 2013] Hu, Q.H.; Huang, Q.; Wang, E.D. Crucial role of the C-terminal domain of Mycobacterium tuberculosis leucyl-tRNA synthetase in aminoacylation and editing (2013), Nucleic Acids Res., 41, 1859-1872.
[Fang 2014] Fang, Z.P.; Wang, M.; Ruan, Z.R.; Tan, M.; Liu, R.J.; Zhou, M.; Zhou, X.L.; Wang, E.D. Coexistence of bacterial leucyl-tRNA synthetases with archaeal tRNA binding domains that distinguish tRNALeu in the archaeal mode (2014), Nucleic Acids Res., 42, 5109-5124.
[Yan 2015] Yan, W.; Ye, Q.; Tan, M.; Chen, X.; Eriani, G.; Wang, E.D. Modulation of aminoacylation and editing properties of leucyl-tRNA synthetase by a conserved structural module (2015), J. Biol. Chem., 290, 12256-12267 .